MNXR179596: RXN66-304

Reaction: NADP(+) (MNXM5) + 32-oxolanosterol (MNXM6859) = 32-hydroxylanosterol (MNXM6860) + O2 (MNXM735438) + NADPH (MNXM738702)
Not balanced or not checked.
Compounds:
- NADP(+) (MNXM5; chebi:58349), C21H25N7O17P3, charge -3, SMILES NC(=O)C1=CC=C[N+]([C@@H]2O[C@H](COP(=O)([O-])OP(=O)([O-])OC[C@H]3O[C@@H](N4C=NC5=C4N=CN=C5N)[C@H](OP(=O)([O-])[O-])[C@@H]3O)[C@@H](O)[C@H]2O)=C1
- 32-oxolanosterol (MNXM6859; chebi:166681), C30H48O2, charge 0, SMILES CC(C)=CCC[C@@H](C)[C@H]1CC[C@@]2(C=O)C3=C(CC[C@]12C)[C@@]1(C)CC[C@H](O)C(C)(C)[C@@H]1CC3
- 32-hydroxylanosterol (MNXM6860; chebi:166806), C30H50O2, charge 0, SMILES CC(C)=CCC[C@@H](C)[C@H]1CC[C@@]2(CO)C3=C(CC[C@]12C)[C@@]1(C)CC[C@H](O)C(C)(C)[C@@H]1CC3
- O2 (MNXM735438; chebi:15379), O2, charge 0, SMILES O=O
- NADPH (MNXM738702; chebi:57783), C21H26N7O17P3, charge -4, SMILES NC(=O)C1=CN([C@@H]2O[C@H](COP(=O)([O-])OP(=O)([O-])OC[C@H]3O[C@@H](N4C=NC5=C4N=CN=C5N)[C@H](OP(=O)([O-])[O-])[C@@H]3O)[C@@H](O)[C@H]2O)C=CC1

The same reaction in each source database:
- ModelSEED rxn31032 (RXN66-304; reac_1233): NADPH + O2 + 4,4-dimethyl-14alpha-hydroxymethyl-5alpha-cholesta-8,24-dien-3beta-ol = NADP + 4,4-dimethyl-14alpha-formyl-5alpha-cholesta-8,24-dien-3beta-ol
